Pathway figure: JNK and p38 MAPK signaling pathway of filefish upon Cd exposure
Paper: Mechanisms of Gills Response to Cadmium Exposure in Greenfin Horse-Faced Filefish (Thamnaconus septentrionalis): Oxidative Stress, Immune Response, and Energy Metabolism. Xuanxuan Zhang, et al. Animals (Basel). 2024 Feb;14(4). PMC10886137, F4
Text mining of the figure suggests these Homo sapiens genes: TNF, IL11, IL2, TRADD, MYD88, TRAF2, JUND, ELK1

Caption: JNK and p38 MAPK signaling pathway of filefish upon Cd exposure. Genes are shown in italic to distinguish with metabolites. The heat map indicates relative gene expression in the Cd-stressed group compared to Cd_0h, which was set to 0. SCMs expressions are shown as red (upregulation) or green (downregulation). The following mechanism diagrams are similar. Note: IL1: interleukin 1, IL1R: interleukin 1 receptor, TNF: tumor necrosis factor, TNFR: tumor necrosis factor receptor, MYD88: myeloid differentiation factor 88, TRAF2: TNF receptor-associated factor 2, CASP: Caspase, HSP27: heat shock protein 27, JNK: Jun N-terminal protein kinase, MKP: mitogen-activated protein kinase phosphatase, GADD153: growth arrest- and DNA damage-inducible gene 153
